AY074887 (MGI:MGI:3575512)
Organism: Mus musculus
Type: Gene Ontology causal activity model

Annotated activities:
- AY074887 acts causally upstream of or within regulation of G1/S transition of mitotic cell cycle (occurs in primary palate mesenchyme; occurs in mesenchymal stem cell) [direct assay: PMID 16963447]
- AY074887 acts causally upstream of or within apoptotic signaling pathway (occurs in mesenchymal stem cell; occurs in primary palate mesenchyme) [direct assay: PMID 16963447]
- AY074887 acts causally upstream of or within negative regulation of cell population proliferation [direct assay: PMID 16963447]
- AY074887 has no recorded molecular function [no data found: GO_REF:0000015]
Other statements:
- AY074887 (located in cytoplasm) [direct assay: PMID 16963447]
- AY074887 (located in extracellular region (part of primary palate mesenchyme; part of mesenchymal stem cell)) [direct assay: PMID 16963447]